Bach2 (MGI:MGI:894679)
GO-CAM causal activity model. Organism: Mus musculus.

Annotated activities:
- Bach2 has DNA binding [PMID 8887638]
- Bach2 has DNA-binding transcription factor activity [PMID 8887638]
- Bach2 acts causally upstream of or within regulation of DNA-templated transcription [PMID 8887638]
- Bach2 has protein binding; input Mafk [PMID 8887638]
Other statements:
- Bach2 (located in nucleus) [PMID 8887638]